24-epicathasterone (cpd23100) in ModelSEED biochemistry

formula C28H48O3, charge 0, mass 432.0; SMILES CC(C)[C@@H](C)C[C@H](O)[C@@H](C)[C@H]1CC[C@H]2[C@@H]3CC(=O)[C@H]4C[C@@H](O)CC[C@]4(C)[C@H]3CC[C@]12C; InChIKey JSVPGVHCEQDJCZ-FWIQQJMXSA-N

MetaCyc CPD-11837

Consumed in:
- 3-phosphoadenylylsulfate + 24-epicathasterone <=> Adenosine 3-5-bisphosphate + 24-Epicathasterone-Sulfates (rxn21177)
- 3-phosphoadenylylsulfate + 24-epicathasterone <=> Adenosine 3-5-bisphosphate + H+ + 24-epicathasterone-22-O-sulfate (rxn21178)
- 3-phosphoadenylylsulfate + 24-epicathasterone <=> Adenosine 3-5-bisphosphate + H+ + 24-epicathasterone-3-O-sulfate (rxn58038)